Ttf2 (transcription termination factor, RNA polymerase II)
Mus musculus, TRRUST v2

Content: regulatory links found by sentence-based text mining and checked by hand

Targets, direction not stated (2):
- Tg (thyroglobulin): PMID 9214635
- Tpo (thyroid peroxidase): PMID 9214635
